Curated chemical-gene interactions, Comparative Toxicogenomics Database
Organism: Homo sapiens

The compound results in increased expression of protein:
- IL10, IL2, IL4 (PMID 15685608)

Compound: mineral trioxide aggregate (MeSH C086631)
